Neddylation activates ubiquitination of E3 ligase CRLs
Neddylation dysfunction in Alzheimer's disease. Yuzhi Chen, et al. J Cell Mol Med. 2012 Nov;16(11):2583-2591. PMC3484225, F1

Neddylation activates ubiquitination of E3 ligase CRLs. A typical SCF complex (purple) is used as an example of a CRL. The activity of CRL is controlled by two major pathways: 1) ubiquitin (Ub) is activated by E1 and transferred to Cul1 by E2, and 2) Cul1 is covalently modified by Nedd8 (N8) via the BP1-activated neddylation pathway. Neddylation changes Cul1 into its active conformation for ubiquitination of the target protein β-catenin, which binds to the substrate receptor βTrCP1. Skp1 is the adaptor that bridges Cul1 and βTrCP1. The neddylation pathway is also regulated by COP9, CAND1, and ASPP2. Green arrows indicate recycling of the components.

Possible Homo sapiens genes, matched automatically to the figure's text: CAND1, CUL1, RBX1
